Pathway: L-methionine biosynthesis via salvage pathway
Organism: Trypanosoma brucei gambiense (strain MHOM/CI/86/DAL972)

Class: Amino-acid biosynthesis

Sub-pathway: L-methionine from S-methyl-5-thio-alpha-D-ribose 1-phosphate
Step 1 of 6: Methylthioribose-1-phosphate isomerase, gene TbgDal_XI12320, UniProt D0A8W2, EC 5.3.1.23
  5-(methylsulfanyl)-alpha-D-ribose 1-phosphate = 5-(methylsulfanyl)-D-ribulose 1-phosphate [RHEA:19989]
  Location: Cytoplasm. Nucleus
  Evidence for the pathway: by sequence model
